Compound: D-Galactosylglycosaminoglycan
KEGG compound C03942

Reactions:
  UDP-alpha-D-galactose + Glycosaminoglycan <=> UDP + D-Galactosylglycosaminoglycan (R03981, EC 2.4.1.74)

Cross-references:
  PubChem: 6666
